Chloralose
KEGG compound C18707

## Properties
* Formula: C8H11Cl3O6
* Exact mass: 307.9621
* Mol weight: 309.52

## Classification
* Pesticides > Pesticides > Rodenticides > Others

## Cross-references
* CAS: 15879-93-3
* PubChem: 124489381
